Reaction: Propanoate + Glutaconyl-1-CoA <-> Propanoyl-CoA + (E)-Glutaconate (SABIO-RK)

Acidaminococcus fermentans: glutaconate CoA-transferase (EC 2.8.3.12), gctA (Q59111), gctB (Q59112), gctA (Q59111). Source: Glutaconate CoA-transferase from Acidaminococcus fermentans (PMID 6945182).
  Propanoate + Glutaconyl-1-CoA => (E)-Glutaconate + Propanoyl-CoA; pH 7, 25 °C; concentration(Glutaconyl-1-CoA) 0.0001 M, Km(Propanoate) 0.016 M